RANP4 (Homo sapiens): relations recorded in Comparative Toxicogenomics Database

RANP4 is affected by S-(1,2-dichlorovinyl)-L-cysteine [PMID 35811015]; aristolochic acid A [PMID 33212167]; lipopolysaccharide [PMID 35811015].